Ubiquinone biosynthesis in Bdellovibrio bacteriovorus (strain ATCC 15356 / DSM 50701 / NCIMB 9529 / HD100)

Class: Cofactor biosynthesis

Member: Ubiquinone/menaquinone biosynthesis C-methyltransferase UbiE, gene ubiE (Bd3487), UniProt Q6MHQ3, EC 2.1.1.163, 2.1.1.201
  a 2-demethylmenaquinol + S-adenosyl-L-methionine = a menaquinol + S-adenosyl-L-homocysteine + H(+) [RHEA:42640]
  a 2-methoxy-6-(all-trans-polyprenyl)benzene-1,4-diol + S-adenosyl-L-methionine = a 5-methoxy-2-methyl-3-(all-trans-polyprenyl)benzene-1,4-diol + S-adenosyl-L-homocysteine + H(+) [RHEA:28286]
  Evidence for the pathway: by sequence model
